Organism: Mus musculus

Ligands in cell-cell communication lists:
- Hc: listed by Cain 2020, NicheNet v1; predicted
- Agt (Angiotensinogen): listed by NicheNet v1; predicted
- Apln (Apelin): listed by NicheNet v1; predicted
- Ccl19 (C-C motif chemokine 19): listed by NicheNet v1; predicted
- Ccl20 (C-C motif chemokine 20): listed by NicheNet v1; predicted
- Ccl21a (C-C motif chemokine 21a): listed by NicheNet v1; predicted
- Ccl25 (C-C motif chemokine 25): listed by NicheNet v1; predicted
- Ccl28 (C-C motif chemokine 28): listed by NicheNet v1; predicted
- Ccl5 (C-C motif chemokine 5): listed by NicheNet v1; predicted
- Cort (Cortistatin): listed by NicheNet v1; predicted
- Cxcl1 (Growth-regulated alpha protein): listed by NicheNet v1; predicted
- Cxcl10 (C-X-C motif chemokine 10): listed by NicheNet v1; predicted
- Cxcl11 (C-X-C motif chemokine 11): listed by NicheNet v1; predicted
- Cxcl12 (Stromal cell-derived factor 1): listed by NicheNet v1; predicted
- Cxcl13 (C-X-C motif chemokine 13): listed by NicheNet v1; predicted
- Cxcl16 (C-X-C motif chemokine 16): listed by NicheNet v1; predicted
- Cxcl2 (C-X-C motif chemokine 2): listed by NicheNet v1; predicted
- Cxcl5 (C-X-C motif chemokine 5): listed by NicheNet v1; predicted
- Cxcl9 (C-X-C motif chemokine 9): listed by NicheNet v1; predicted
- D-Lactic acid: listed by MEBOCOST; metabolite receptor; PMID 25881750, 34093243, 30728759, 25425080, 33659884, 26677077
- Gal (Galanin peptides): listed by NicheNet v1; predicted
- Gm13306: listed by NicheNet v1; predicted
- Insl5 (Insulin-like peptide INSL5): listed by NicheNet v1; predicted
- L-Lactic acid: listed by MEBOCOST; metabolite receptor; PMID 30728759, 31259764
- Npy (Pro-neuropeptide Y): listed by NicheNet v1; predicted
- Pdyn (Proenkephalin-B): listed by NicheNet v1; predicted
- Penk (Proenkephalin-A): listed by NicheNet v1; predicted
- Pf4 (Platelet factor 4): listed by NicheNet v1; predicted
- Pmch (Pro-MCH): listed by NicheNet v1; predicted
- Pnoc (Prepronociceptin): listed by NicheNet v1; predicted
- Pomc (Pro-opiomelanocortin): listed by NicheNet v1; predicted
- Ppbp: listed by NicheNet v1; predicted
- Ppy (Pancreatic polypeptide prohormone): listed by NicheNet v1; predicted
- Pyy (Peptide YY): listed by NicheNet v1; predicted
- Rln3 (Relaxin-3): listed by NicheNet v1; predicted
- Saa1 (Serum amyloid A-1 protein): listed by NicheNet v1; predicted
- Sst (Somatostatin): listed by NicheNet v1; predicted

Receptor: Hcar1
Protein name: Hydroxycarboxylic acid receptor 1